Curated chemical-gene interactions, Comparative Toxicogenomics Database
Organism: Gadus morhua

The compound results in increased secretion of protein:
- VTG3 (PMID 39087390)

Compound: bisphenol AF (MeSH C583074)
